MNXR195131: ureidoglycolate lyase

Reaction: benzamide + glyoxylate = (S)-Benzoyl-alpha-hydroxyglycine
Not balanced or not checked.
Compounds:
- benzamide (MNXM1092627; chebi:28179), C7H7NO, charge 0, SMILES NC(=O)C1=CC=CC=C1
- glyoxylate (MNXM69; chebi:36655), C2HO3, charge -1, SMILES O=CC(=O)[O-]
- (S)-Benzoyl-alpha-hydroxyglycine (MNXM1137456; sabiorkM:32105)
EC numbers: 4.3.2.3 (ureidoglycolate lyase)

The same reaction in each source database:
- SABIO-RK 15745: (S)-Benzoyl-alpha-hydroxyglycine = Glyoxylate + Benzamide
